MNXR104389: Beta-galactoside alpha-2,3-sialyltransferase, Golgi apparatus

Reaction: CMP (MNXM1103302) + Sialyl galactosylgloboside (homo sapiens) (MNXM7769) = CMP-N-acetyl-beta-neuraminate (MNXM1103953) + Galactosylgloboside (homo sapiens) (MNXM1104503)
Not balanced or not checked.
Compounds:
- CMP (MNXM1103302; chebi:60377), C9H12N3O8P, charge -2, SMILES NC1=NC(=O)N([C@@H]2O[C@H](COP(=O)([O-])[O-])[C@@H](O)[C@H]2O)C=C1
- Sialyl galactosylgloboside (homo sapiens) (MNXM7769; biggM:acngalgbside_hs)
- CMP-N-acetyl-beta-neuraminate (MNXM1103953; chebi:57812), C20H29N4O16P, charge -2, SMILES CC(=O)N[C@H]1[C@H]([C@H](O)[C@H](O)CO)O[C@](OP(=O)([O-])OC[C@H]2O[C@@H](N3C=CC(N)=NC3=O)[C@H](O)[C@@H]2O)(C(=O)[O-])C[C@@H]1O
- Galactosylgloboside (homo sapiens) (MNXM1104503; biggM:galgbside_hs), C51H89N2O28*, charge 0, SMILES [*]C(=O)N[C@@H](CO[C@@H]1O[C@H](CO)[C@@H](O[C@@H]2O[C@H](CO)[C@H](O[C@H]3O[C@H](CO)[C@H](O)[C@H](O[C@@H]4O[C@H](CO)[C@H](O)[C@H](O[C@@H]5O[C@H](CO)[C@H](O)[C@H](O)[C@H]5O)[C@H]4NC(C)=O)[C@H]3O)[C@H](O)[C@H]2O)[C@H](O)[C@H]1O)[C@H](O)/C=C/CCCCCCCCCCCCC

The same reaction in each source database:
- BiGG SIAT4Bg (Beta-galactoside alpha-2,3-sialyltransferase, Golgi apparatus): H+ + Sialyl galactosylgloboside (homo sapiens) + CMP C9H12N3O8P = CMP-N-acetylneuraminate + Galactosylgloboside (homo sapiens)
